NR1H3-PPARA complex
Homo sapiens, CORUM

PPARalpha is a member of the steroid/thyroid hormone receptor and regulates the expression of a number of genes critical for lipid and lipoprotein metabolism. LXRs are nuclear receptors that regulate the metabolisms of several important lipids, including cholesterol and bile acids.

Synonyms: LXRalpha-NR1C1 complex
Functions: regulation of DNA-templated transcription; response to progesterone; cellular response to hormone stimulus
Drugs: Using surface plasmon resonance technology it was shown that the ligand forms a tighter protein complex (PMID: 15722453)
Cell line: in vitro
Purification: surface plasmon resonance
Reference: PMID 15722453

Subunits (2):
- NR1H3 (nuclear receptor subfamily 1 group H member 3): Oxysterols receptor LXR-alpha
- PPARA (peroxisome proliferator activated receptor alpha): Peroxisome proliferator-activated receptor alpha
